González-Domenech2012_MetabolicNetwork_iCG230 (BioModels MODEL1110130001): Alanine and Aspartate Metabolism
Organism: Blattabacterium cuenoti
2 reactions and 1 gene.

- L-Alanine_C3H7NO2 ⇌ D-Alanine_C3H7NO2 in the cytosol. alanine racemase (EC 5.1.1.1), no gene assigned.
- 2-Oxoglutarate + L-Aspartate_C4H6NO4 ⇌ L-Glutamate_C5H8NO4 + Oxaloacetate_C4H2O5 in the cytosol. aspartate transaminase (EC 2.6.1.1), encoded by BPLAN_285. PMID 19880743.